ALPI: pathway-derived functional interactions
Reactome functional interaction network. Organism: Homo sapiens.

- ALPI is acted on by [catalysis] GPLD1.
- ALPI is acted on by [expression control] SP1.